4-hydroxy-4-methyl-2-oxoglutarate pyruvate-lyase (pyruvate-forming)
KEGG reaction R00008

Equation:
Parapyruvate <=> 2 Pyruvate

Compounds:
Pyruvate (C00022, C3H4O3)
Parapyruvate (C06033, C6H8O6)

Substrate-product pairs:
Pyruvate / Parapyruvate (RC00502)
Pyruvate / Parapyruvate (RC01205)

Pathways:
Benzoate degradation (map00362)
C5-Branched dibasic acid metabolism (map00660)
Metabolic pathways (map01100)
Microbial metabolism in diverse environments (map01120)

Enzymes:
4-hydroxy-4-methyl-2-oxoglutarate aldolase (EC 4.1.3.17)

Orthologs:
4-hydroxy-4-methyl-2-oxoglutarate aldolase (ligK, galC, K10218)

Cross-references:
RHEA: 22751
